SIGLEC6
Organism: Homo sapiens
Protein name: Sialic acid-binding Ig-like lectin 6

Receptors in cell-cell communication lists:
- KIR2DL4 (Killer cell immunoglobulin-like receptor 2DL4): listed by Cellinker (via LIANA), NicheNet v2
- NCR1 (Natural cytotoxicity triggering receptor 1): listed by Cellinker (via LIANA), NicheNet v2
- CD4 (T-cell surface glycoprotein CD4): listed by NicheNet v2